Reaction catalysed:
- glycerol + NADP(+) = L-glyceraldehyde + NADPH + H(+)
- glycerol + NADP(+) = D-glyceraldehyde + NADPH + H(+)
Rhea reactions: glycerol + NADP(+) = D-glyceraldehyde + NADPH + H(+) (RHEA:23592); glycerol + NADP(+) = L-glyceraldehyde + NADPH + H(+) (RHEA:38111)
Pathways recorded on its proteins:
- Carbohydrate acid metabolism (1)

Swiss-Prot proteins (15 in 10 organisms):
- Bos taurus (Bovine): AKR1A1 (Q3ZCJ2), AKR1B1 (P16116)
- Cricetulus griseus (Chinese hamster) (Cricetulus barabensis griseus): AKR1A1 (O70473)
- Drosophila melanogaster (Fruit fly): Ar1 (M9PF61)
- Homo sapiens (Human): AKR1A1 (P14550), AKR1B1 (P15121)
- Mus musculus (Mouse): Akr1a1 (Q9JII6), Akr1b1 (P45376)
- Oryctolagus cuniculus (Rabbit): AKR1B1 (P15122)
- Pongo abelii (Sumatran orangutan) (Pongo pygmaeus abelii): AKR1A1 (Q5R5D5)
- Rattus norvegicus (Rat): Akr1a1 (P51635), Akr1b1 (P07943)
- Sus scrofa (Pig): AKR1A1 (P50578), AKR1B1 (P80276)
- Trichoderma reesei (Filamentous fungus) (Hypocrea jecorina): gld1 (Q0GYU5)

This is EC 1.1.1.372, D/L-glyceraldehyde reductase.
Class: Oxidoreductases (EC 1.-.-.-) > Acting on the CH-OH group of donors (EC 1.1.-.-) > With NAD(+) or NADP(+) as acceptor (EC 1.1.1.-)
Comments:
- The enzyme takes part in a D-galacturonate degradation pathway in the fungi Aspergillus niger and Trichoderma reesei (Hypocrea jecorina).
- It has equal activity with D- and L-glyceraldehyde, and can also reduce glyoxal and methylglyoxal.
- The reaction is only observed in the direction of glyceraldehyde reduction.
